Galactose metabolism in Cryptococcus deneoformans (strain B-3501A) (Cryptococcus neoformans var. neoformans serotype D)

Class: Carbohydrate metabolism

Member: Galactose-1-phosphate uridylyltransferase, gene GAL7 (CNBM0540), UniProt P0CN77, EC 2.7.7.12
  alpha-D-galactose 1-phosphate + UDP-alpha-D-glucose = alpha-D-glucose 1-phosphate + UDP-alpha-D-galactose [RHEA:13989]
  Cofactors: Zn(2+)
